Pathway figure: Metabolic pathway involved in central metabolism and 3-HP production from glycerol
Paper: Enhancement of 3-hydroxypropionic acid production from glycerol by using a metabolic toggle switch. Keigo Tsuruno, et al. Microb Cell Fact. 2015;14:155. PMC4594890, F1
Text mining of the figure suggests these Homo sapiens genes: RASA1, WDTC1, PLAC1

Caption: Metabolic pathway involved in central metabolism and 3-HP production from glycerol. Dashed arrows represent conditionally repressed reactions. Bold arrows represent the introduced synthetic pathway for 3-HP production. The inset indicates the structure of MTS. When IPTG was absent, LacI repressed the transcription from PllacO1. In the presence of IPTG, TetR repressed the transcription from PltetO1. Metabolite abbreviations: DHAP dihydroxyacetone phosphate, GAP glyceraldehyde 3-phosphate, 1,3-BPG 1,3-bisphosphoglycerate, 3-HPA 3-hydroxypropionaldehyde, 3-HP 3-hydroxypropinic acid, 1,3-PDO 1,3-propanediol. Metabolic enzymes: GlpK glycerol kinase, GlpD glycerol-3-phosphate dehydrogenases, TpiA triosephosphate isomerase, GapA glyceraldehyde-3-phosphate dehydrogenase, DhaB glycerol dehydratase, GDR glycerol dehydratase reactivator, AraE α-ketoglutaric semialdehyde dehydrogenase, YqhD 1,3-propandiol oxidoreductase
